COG4: pathway-derived functional interactions
Reactome functional interaction network. Organism: Homo sapiens.

- COG4 is acted on by [activation] RAB33B, RAB43.
- COG4 is functionally linked, without direction, to [same complex, shared input] ANK1, ANK2, ANK3, ARCN1, ARFRP1, ARL1, BET1, BET1L, CD55, CD59, COPA, COPB1, COPB2, COPE, COPG1, COPG2, COPZ1, COPZ2, CUX1, FOLR1, GCC1, GCC2, GOLGA1, GOLGA2, GOLGA4, GOLGA5, GOLGB1, GOLIM4, GORASP1, GOSR1, GOSR2, INS, KDELR1, RAB1B, RAB30, RAB36, RAB39A, RAB41, RAB6A, RGP1, RIC1, SNAP29, SPTA1, SPTAN1, SPTB, SPTBN1, SPTBN2, SPTBN4, SPTBN5, STX16, STX5, STX6, SYS1, TMED10, TMED2, TMED3, TMED7, TMED9, TMEM115, TMF1, USO1, VAMP4, VPS45, VPS51, VPS52, VPS53, VPS54, VTI1A, YKT6.
- COG4 is functionally linked, without direction, to [same complex] COG1, COG2, COG3, COG5, COG6, COG7, COG8.
- COG4 is functionally linked, without direction, to [shared input] ACTR10, ACTR1A, CAPZA1, CAPZA2, CAPZA3, CAPZB, DCTN1, DCTN2, DCTN3, DCTN4, DCTN5, DCTN6, DYNC1H1, DYNC1I1, DYNC1I2, DYNC1LI1, DYNC1LI2, DYNLL1, DYNLL2.